Pathway figure: Propionyl-CoA carboxylase pcca-1 and pccb-1 gene deletions in Caenorhabditis elegans globally impair mitochondrial energy metabolism
Paper: Propionyl-CoA carboxylase pcca-1 and pccb-1 gene deletions in Caenorhabditis elegans globally impair mitochondrial energy metabolism. Kimberly A. Chapman, et al. J Inherit Metab Dis. ;41(2):157-168. PMC5832583
Candidate Homo sapiens genes, from OCR of the figure and alias matching: FH, IDH2, SDHB, PDHA2, CS, PDHX, PDHA1, LDHB, PDHB, ACO2, LDHA, DLAT, MDH2, DLD, LDHC

Caption: This diagram is consistent with only one turn through the TCA cycle. Key amino acids that interact within these pathways are also illustrated. LDH, lactate dehydrogenase; PDH, pyruvate dehydrogenase; CS, citrate synthase; ACO2, aconitase; IDH2/3, isocitrate dehydrogenase 2/3; OGDHc, 2-oxoglutarate dehydrogenase complex; SS, succinate synthase; SDH, succinate dehydrogenase; FH, fumarate hydratase; MDH2, malate dehydrogenase; PCC, propionyl-CoA carboxylase. Full filled circles are the carbons which would have a 13C label is from 1,6-13C2 glucose. If label can be in one of two locations, the circles are half filled for visual clarity. A second succinyl-CoA which is unlabeled is included to highlight lack of label on first pass from carbons from the propionate pathway. In addition, unlabeled amino acids are also included in the figure to remind that those pools will include additional amino acids that have not been labeled. (B) Novel alternative propionate excretion pathway to form oxalate occurs in PCC mutant C. elegans. Percentages indicate levels relative to glycerate, which is the most predominant peak on GC/MS analysis (). Results were consistent in both PCC mutant strains.
